Automatic matches of the figure's words to Homo sapiens gene names (unchecked): TF, VPS37D, TIAL1, ENY2, PMF1, LCMT2

Caption: Overlapping network between MCF-7 and ZR-75.1 cells. (a) shows the overlapping genomic network between two cell lines. It consists 26 modulator and 71 target genes. (b) is the overlapping non-genomic network.
Paper: A modulator based regulatory network for ERα signaling pathway. Heng-Yi Wu, et al. BMC Genomics. 2012;13(Suppl 6):S6-S6. PMC3481450, F6
Pathway figure: Overlapping network between MCF-7 and ZR-75.1 cells
